Relations of Homo sapiens TNFRSF10B in Comparative Toxicogenomics Database, through Pathway Commons
Gene-to-gene relations here were derived automatically, often by joining two papers through a shared chemical. They need not mean that one gene acts on the other.

TNFRSF10B changes the state of BID [PMID 18089714, 21362627, 25930665]; CASP3 [PMID 17510429, 21362627, 26544897, 34999051]; CASP6 [PMID 21362627]; CASP8 [PMID 8681376, 9311998, 9501089, 10783243, 10894160, 10894161 and 11 more]; PARP1 [PMID 15572759, 17510429, 20605676, 21362627, 26544897, 30817944 and 1 more]; PTK2 [PMID 18089714].
TNFRSF10B controls expression of BAX [PMID 30817944]; BCL2 [PMID 20686688, 30817944]; BCL2L11 [PMID 34999051]; CASP10 [PMID 29800641]; CASP3 [PMID 30817944]; CASP7 [PMID 29800641]; CASP8 [PMID 30817944]; CASP9 [PMID 30817944]; DDIT3 [PMID 30817944]; PARP1 [PMID 29800641]; TP53 [PMID 30817944].
TNFRSF10B has its expression controlled by ATF3 [PMID 34999051]; ATF4 [PMID 32506763]; BLVRA [PMID 15741166]; BRAF [PMID 27222248]; DDIT3 [PMID 18172319, 19939880, 21292685, 21726997, 24612139, 25531448 and 5 more]; ELK1 [PMID 27222248]; EP300 [PMID 30958996]; FOXO1 [PMID 21179458]; FOXO3 [PMID 21179458]; FOXO4 [PMID 21179458]; GLI1 [PMID 22087285]; GLI2 [PMID 22087285]; INS [PMID 28628672]; KRAS [PMID 27222248]; MAPK1 [PMID 27222248]; MAPK3 [PMID 27222248]; NAT10 [PMID 35877022]; NOG [PMID 27188386]; NRAS [PMID 27222248]; PARP1; PTGS2; RAC1 [PMID 21362627]; RAF1 [PMID 27222248]; SP1 [PMID 18980244]; TNFSF10 [PMID 18226269, 19509267, 20623264, 24612139, 25417048, 25531448 and 4 more].
TNFRSF10B has its expression controlled by TP53 [PMID 9326928, 10777207, 11382926, 12851490, 14623878, 15289308 and 3 more]; TP73 [PMID 21214929]; XPA [PMID 18585952].
TNFRSF10B has its state changed by ABCB1 [PMID 15861398, 19714248]; ABCG2 [PMID 19232821, 19714248]; AKR1B1 [PMID 19714248, 37257577]; SLC22A4 [PMID 19714248, 37453608]; SLC22A5 [PMID 19714248, 37453608]; SLC29A4 [PMID 19714248, 37453608]; SLC9A1 [PMID 19714248].
TNFRSF10B is affected by (-)-demecolcine [PMID 23649840]; (R,R,R)-alpha-tocopherol [PMID 20686688]; (S)-colchicine [PMID 24211769]; (S)-naringenin [PMID 36235125]; 17beta-estradiol [PMID 36460128]; 17beta-hydroxy-5alpha-androstan-3-one [PMID 29581250]; 2,2',4,4'-Tetrabromodiphenyl ether [PMID 19095052]; 2-(2-amino-3-methoxyphenyl)chromen-4-one [PMID 21167276, 24930757, 35948134]; 3-isobutyl-1-methyl-7H-xanthine [PMID 28628672]; 4-hydroxyphenyl retinamide [PMID 15735044, 17273769]; 4-phenylbutyric acid [PMID 35288263]; 4-tert-butylphenol [PMID 15816839]; 5-aza-2'-deoxycytidine [PMID 23300844]; 5-fluorouracil [PMID 15585621, 17982676, 26544897, 34151400]; 6-bromoindirubin-3'-oxime [PMID 28414160]; 9-cis-retinoic acid [PMID 16449964]; Aflatoxin B2 alpha [PMID 30157460]; Arsenic [PMID 19962721, 24525453, 31739468, 33736254]; Arsenic Trioxide [PMID 12851490, 16434995, 17145888, 18172319, 19939880, 24345465 and 4 more]; Auriculasin [PMID 30817944]; CGP 52608 [PMID 28238834]; Cardanol [PMID 26694491]; Copper [PMID 20971185, 30911355]; Delta(9)-tetrahydrocannabinol [PMID 29691375]; Docetaxel [PMID 11212279].
TNFRSF10B is affected by DuP 697 [PMID 15572759]; FREE Fe [PMID 31739468]; Glyphosate [PMID 31295307, 32800223]; Goe 6976 [PMID 17548900]; Ilimaquinone [PMID 24930757]; Iron [PMID 31739468]; LY294002 [PMID 15942663, 16434995, 21179458]; Licochalcone A [PMID 30055311]; Licochalcone B [PMID 35948134]; N(alpha)-methyl-L-tryptophan [PMID 31054353]; N-(2-aminoethyl)-5-chloroisoquinoline-8-sulfonamide [PMID 15520213]; N-acetyl-L-cysteine [PMID 21362627, 21741372, 24612139, 24930757, 28571773, 29800641 and 2 more]; N-benzyloxycarbonyl-L-leucyl-L-leucyl-L-leucinal [PMID 16287099, 17510429]; N-methyl-4-phenylpyridinium [PMID 24810058]; N-nitrosodimethylamine [PMID 17849272]; NS-398 [PMID 15572759, 18222423]; Nodularin [PMID 27061667]; Nonidet P-40 [PMID 26552463]; Nutlin-3 [PMID 16439677, 18092340]; Pemetrexed [PMID 21726997]; Pendulone [PMID 35288263]; Pentoxifylline [PMID 20804743]; Resveratrol [PMID 12569576, 17636462, 19561642, 21179458, 21209944, 22406996 and 4 more]; Rosiglitazone [PMID 18164688]; S-(1,2-dichlorovinyl)-L-cysteine [PMID 35811015, 36576512].
TNFRSF10B is affected by S-butyl-DL-homocysteine (S,R)-sulfoximine [PMID 17145888]; SB 203580 [PMID 34599545]; SB-202190 [PMID 24930757]; SC-58125 [PMID 15572759]; Selenium [PMID 12432279]; Silver [PMID 27131904, 28959546]; Tanshinone I [PMID 26203587]; Tungsten carbide [PMID 18078969]; Tylophorine [PMID 19284764]; Vincristine [PMID 23649840]; Zinc deficiency [PMID 18593933]; acetylsalicylic acid [PMID 20457246]; actinomycin D [PMID 15572759, 27222248, 32506763]; adefovir pivoxil [PMID 25596134]; adenine [PMID 24211769]; aflatoxin B1 [PMID 19770486, 21641981, 28943387]; all-trans-retinoic acid [PMID 20349282, 33167477]; alvocidib [PMID 16820931]; amiodarone [PMID 21292685]; anthra[1,9-cd]pyrazol-6(2H)-one [PMID 17145888, 26203587, 35948134]; antimycin A [PMID 33512557]; apigenin [PMID 29247770]; aripiprazole [PMID 31476115]; aristolochic acid A [PMID 33212167]; arsenite(3-) [PMID 18585952].
TNFRSF10B is affected by azoxystrobin [PMID 33512557]; benzo[a]pyrene [PMID 15034205, 19770486, 20064835, 21632981, 21964900, 22228805 and 5 more]; benzo[a]pyrene diol epoxide I [PMID 19150397, 26238291, 28593498]; bepridil [PMID 21292685]; bisphenol A [PMID 30903817, 36235125]; bisphenol F [PMID 28628672]; bortezomib [PMID 12902978, 16849582, 17326159, 17327374, 17510429, 17620439 and 5 more]; brefeldin A [PMID 17326159]; bupropion [PMID 21354251]; cadmium dichloride [PMID 12160620]; cannabidiol [PMID 27932991, 30096889]; cantharidin [PMID 27113412]; capsaicin [PMID 19502594, 19939880]; carbamazepine [PMID 24752500, 25979313]; carboplatin [PMID 27692344]; celastrol [PMID 20605676]; celecoxib [PMID 15572759]; chelator [PMID 30911355]; chlorambucil [PMID 14614459, 18092340]; chloroacetaldehyde [PMID 25596134]; chloroquine [PMID 27692344]; chlorpyrifos [PMID 32800223]; chromium(6+) [PMID 27793765]; chrysin [PMID 25770930]; cibenzoline [PMID 21292685].
TNFRSF10B is affected by cidofovir anhydrous [PMID 25596134]; cisplatin [PMID 20623264, 21037225, 21532991, 23300844, 24211769, 25596134 and 4 more]; clodronic acid [PMID 25596134]; cobalt atom [PMID 18078969]; cobalt dichloride [PMID 19320972, 19376846, 19714248]; copper(II) sulfate [PMID 19549813]; crocidolite asbestos [PMID 18687144]; curcumin [PMID 16101141, 16613838, 18226269, 23452621, 27430728]; cycloheximide [PMID 11212279, 15572759]; cyclosporin A [PMID 20106945, 25562108, 25596134]; cytarabine [PMID 18549619]; daunorubicin [PMID 17204177]; deguelin [PMID 33512557]; deltamethrin [PMID 32800223]; depsipeptide [PMID 16849582]; dexamethasone [PMID 28628672]; diallyl trisulfide [PMID 28571773]; dibenziodolium [PMID 21362627]; diclofenac [PMID 24752500]; dimethylarsinous acid [PMID 20886546, 23487506]; dioscin [PMID 29990575, 33359023]; dioxygen [PMID 23452621, 25596134]; docebenone [PMID 17645780]; dorsomorphin [PMID 27188386]; doxorubicin [PMID 15897917, 16243910, 16705698, 17922852, 19714248, 29803840].
TNFRSF10B is affected by embelin [PMID 24694877]; epichlorohydrin [PMID 22723965]; epoxomicin [PMID 17510429]; ethanol [PMID 35149083]; ethyl methanesulfonate [PMID 23649840]; ethylene glycol bis(2-aminoethyl)tetraacetic acid [PMID 21292685]; etoposide [PMID 15964798]; fenofibrate [PMID 25596134]; fluoride salt [PMID 19962721]; folic acid [PMID 16361273]; formaldehyde [PMID 23649840]; gemcitabine [PMID 17671697]; genistein [PMID 16705744, 23452621, 26865667]; gingerol [PMID 25034532]; glutathione [PMID 18164688]; hexadecanoic acid [PMID 33736254]; hydrogen peroxide [PMID 18687144]; hydroquinone [PMID 15452088]; hydroxyurea [PMID 18647660]; ifosfamide [PMID 25596134]; imatinib methanesulfonate [PMID 21935477]; indometacin [PMID 28628672]; isoalantolactone [PMID 29800641]; leptomycin B [PMID 20803015]; lipopolysaccharide [PMID 35811015].
TNFRSF10B is affected by luteolin 7-O-beta-D-glucoside [PMID 34165247]; masoprocol [PMID 17645780]; metformin [PMID 29309887]; methotrexate [PMID 17637740, 21114963, 21678067, 24449571]; methyl methanesulfonate [PMID 23649840]; methylarsonous acid [PMID 24625837]; methylmercury chloride [PMID 23179753, 28001369]; metiram [PMID 32800223]; morin [PMID 28689916]; motexafin gadolinium [PMID 16357179]; nystatin [PMID 17876056]; o-anisidine [PMID 28089782]; olaparib [PMID 25531448]; osthole [PMID 29319219]; ouabain [PMID 31436044]; ozone [PMID 27206323, 31476115, 35430440]; paclitaxel [PMID 11212279, 29309887]; panobinostat [PMID 22923501]; paracetamol [PMID 22230336, 29067470]; paraquat [PMID 18836921, 28414160]; perfluorooctanoic acid [PMID 26879310]; phenethyl caffeate [PMID 24289642]; phenylarsine oxide [PMID 25417048]; phenylmercury acetate [PMID 26272509, 27188386]; picoxystrobin [PMID 33512557].
TNFRSF10B is affected by polyphenol [PMID 24021570]; propanal [PMID 26079696]; propylparaben [PMID 24481588]; pyrimidifen [PMID 33512557]; quercetin [PMID 17548900, 17876056, 18980244, 20096292, 21632981, 24612139 and 1 more]; resorcinol [PMID 22623647]; rottlerin [PMID 21362627]; salubrinal [PMID 20686688]; sanguinarine [PMID 24345465]; selumetinib [PMID 27222248]; silibinin [PMID 19939880, 24440808]; silicon dioxide [PMID 25351596]; silver molecular entity [PMID 30096344]; sodium arsenite [PMID 15741166, 18222423, 32506763]; sorafenib [PMID 21601561]; sulforaphane [PMID 26833863, 29792947]; sulindac [PMID 15572759]; sulindac sulfide [PMID 11559570, 12203115, 12208739, 15180942]; sulindac sulfone [PMID 11559570]; sunitinib [PMID 31533062]; tebufenpyrad [PMID 33512557]; thalidomide [PMID 16531263]; thapsigargin [PMID 22378314]; thifluzamide [PMID 33512557]; thymoquinone [PMID 24289642].
TNFRSF10B is affected by trichostatin A [PMID 15964798, 18709356, 28542535, 30958996]; troglitazone [PMID 16820965]; tunicamycin [PMID 22378314, 33545341]; ursodeoxycholic acid [PMID 21362627]; valproic acid [PMID 15964798, 29154799]; vemurafenib [PMID 27169980, 27222248]; vorinostat [PMID 19509267, 19643600, 19737941, 30958996]; xanthohumol [PMID 35229981]; zinc acetate [PMID 16357179]; zoledronic acid [PMID 20349282].
TNFRSF10B is in a complex with CASP8; DDX3X; FADD; GSK3B; PARP1; RORA; TP53.